Noxo1 (MGI:MGI:1919143)
GO-CAM causal activity model. Organism: Mus musculus.

Annotated activities:
- Noxo1 acts causally upstream of or within superoxide metabolic process [PMID 12473664]
- Noxo1 has superoxide-generating NADPH oxidase activator activity [PMID 12473664]